Nicotine Metabolism Pathway
Source: PathBank, through Pathway Commons. Organism: Homo sapiens.
The pairs below are inferred automatically from reactions and complexes. Any citations are for those, not for the pair itself.

Binary relations derived from the pathway's reactions:
- Nicotine imine is consumed under control of AOX1.
- LSM-39319 is consumed under control of CYP2A6, UGT1A4, UGT1A9.
- UDP-alpha-D-glucuronic acid is consumed under control of UGT1A4, UGT1A9.
- (S)-nicotine is consumed under control of CYP2A6, CYP2B6, FMO3; UGT1A4, UGT1A9 [PMID 12433823, 14570768, 15135306].
- Nicotine imine is used to produce LSM-39319, hydrogen peroxide.
- Hydroxycotinine is used to produce trans-3-hydroxycotinine beta-D-glucuronide.
- LSM-39319 is used to produce 5'-Hydroxycotinine, Hydroxycotinine, Norcotinine, UDP, cotinine N-oxide, cotinine glucuronide, formaldehyde.
- UDP-alpha-D-glucuronic acid is used to produce (S)-nicotinium N-alpha-D-glucosiduronate, UDP, cotinine glucuronide.
- (S)-nicotine is used to produce (S)-nicotinium N-alpha-D-glucosiduronate, (S)-nornicotine, Nicotine imine, UDP, nicotine N(1')-oxide.
- (S)-nornicotine is used to produce Norcotinine.
- AOX1 controls production of LSM-39319; hydrogen peroxide [PMID 43154, 6380540, 11050152, 11306106, 14709625, 22279051].
- CYP2A6 controls production of Hydroxycotinine, Nicotine imine, Norcotinine, formaldehyde.
- CYP2B6 controls production of Nicotine imine.
- FMO3 controls production of nicotine N(1')-oxide.
- UGT1A4 controls production of cotinine glucuronide; UDP [PMID 1339448, 3082969, 4639028, 6654901, 6796486, 8027054 and 5 more]; (S)-nicotinium N-alpha-D-glucosiduronate [PMID 12433823, 14570768, 15135306].
- UGT1A9 controls production of cotinine glucuronide; UDP [PMID 8687483, 12433823, 14570768, 15135306, 16258079]; (S)-nicotinium N-alpha-D-glucosiduronate [PMID 12433823, 14570768, 15135306].
- LSM-39319 reacts with UDP-alpha-D-glucuronic acid.
- UDP-alpha-D-glucuronic acid reacts with (S)-nicotine.

Genes (6): AOX1, CYP2A6, CYP2B6, FMO3, UGT1A4, UGT1A9
Small molecules (16): (S)-nicotine; (S)-nicotinium N-alpha-D-glucosiduronate; (S)-nornicotine; 5'-Hydroxycotinine; Hydroxycotinine; LSM-39319; Nicotine imine; Norcotinine; UDP; UDP-alpha-D-glucuronic acid; cotinine N-oxide; cotinine glucuronide; formaldehyde; hydrogen peroxide; nicotine N(1')-oxide; trans-3-hydroxycotinine beta-D-glucuronide